Curated chemical-gene interactions, Comparative Toxicogenomics Database
Organism: Danio rerio

Interactions in context:
- the compound binds to and results in increased activity of AR protein (PMID 33049310)
- the compound binds to and results in increased activity of THRB protein (PMID 33049310)

Compound: Trenbolone Acetate (MeSH D014204)
